Pathway: XMP biosynthesis via de novo pathway
Organism: Drosophila melanogaster (Fruit fly)

Class: Purine metabolism

Sub-pathway: XMP from IMP
Step 1 of 1: Inosine-5'-monophosphate dehydrogenase, gene ras, UniProt Q07152, EC 1.1.1.205
  IMP + NAD(+) + H2O = XMP + NADH + H(+) [RHEA:11708]
  Cofactors: K(+)
  Regulation: Mycophenolic acid (MPA) is a non-competitive inhibitor that prevents formation of the closed enzyme conformation by binding to the same site as the amobile flap. In contrast, mizoribine monophosphate (MZP) is a competitive inhibitor that induces the closed conformation. MPA is a potent inhibitor of mammalian IMPDHs but a poor inhibitor of the bacterial enzymes. MZP is a more potent inhibitor of bacterial IMPDH.
  Location: Cytoplasm
  Evidence for the pathway: by sequence model
